hexylglutathione
organism not stated, Comparative Toxicogenomics Database, MeSH C033550

Hexylglutathione results in decreased activity of protein:
- GGT1 (PMID 19419996)
